Organism: Psychromonadaceae/Aeromonadales
Source: RegPrecise 3
Regulator type: Transcription factor
Regulation mode: repressor
Genomes: Moritella sp. PE36 (8 genes); Psychromonas sp. CNPT3 (3 genes); Psychromonas ingrahamii 37 (1 genes); Aeromonas hydrophila subsp. hydrophila ATCC 7966 (8 genes); Aeromonas salmonicida subsp. salmonicida A449 (8 genes); Tolumonas auensis DSM 9187 (4 genes)
Most common sites: TTGTTTTATAGCGTAAATAAA, TTATTTTTCGTTATAAAATAA, TTTATTTACGCTATAAAACAA, TTATTTTACTCTGTAAAATAA, TTTTTTTTAATTGTAAATTAA, TTACTTTACATTACGAAATAA

Regulated gene orthologs, most conserved first:
- nagA (N-acetylglucosamine-6-phosphate deacetylase (EC 3.5.1.25)): 6 of 6 genomes (PE36_19405, PCNPT3_12877, Ping_0489, AHA_1525, ASA_2829, Tola_2137)
- nagE (PTS system, N-acetylglucosamine-specific IIA component (EC 2.7.1.69) / PTS system, N-acetylglucosamine-specific IIB component (EC 2.7.1.69) / PTS system, N-acetylglucosamine-specific IIC component (EC 2.7.1.69)): 5 of 6 genomes (PE36_19395, PCNPT3_12867, AHA_1527, ASA_2827, Tola_2135)
- nagB (Glucosamine-6-phosphate deaminase (EC 3.5.99.6)): 5 of 6 genomes (PE36_19400, PCNPT3_12872, AHA_1526, ASA_2828, Tola_2136)
- nagC (N-acetylglucosamine-6P-responsive transcriptional repressor NagC, ROK family): 4 of 6 genomes (PE36_19410, AHA_1524, ASA_2830, Tola_2138)
- ptsH (Phosphocarrier protein of PTS system): 3 of 6 genomes (PE36_18600, AHA_3039, ASA_3060)
- ptsI (Phosphoenolpyruvate-protein phosphotransferase of PTS system (EC 2.7.3.9)): 3 of 6 genomes (PE36_18605, AHA_3040, ASA_3061)
- crr (PTS system, glucose-specific IIA component (EC 2.7.1.69)): 3 of 6 genomes (PE36_18610, AHA_3041, ASA_3062)
- hex (Beta-hexosaminidase (EC 3.2.1.52)): 2 of 6 genomes (AHA_1528, ASA_2826)
- chi (Chitodextrinase precursor): 1 of 6 genomes (PE36_05108)

Regulog: NagC - Psychromonadaceae/Aeromonadales
Biological process: N-acetylglucosamine utilization
Effector: N-acetylglucosamine-6-phosphate
Regulator family: ROK
